FKBP11 (Homo sapiens): relations recorded in HumanCyc
Pathway Commons derived these pairs by rule from the database's reactions. Any PMIDs belong to those reactions, and may not test the pair.

FKBP11 controls consumption of peptidylproline (omega=180).
FKBP11 controls production of peptidylproline (omega=0).